Drug group: GABA mimetic antiepileptic
KEGG drug group DG02037
Also called: GABA mimetic anticonvulsant

Class
* Neuropsychiatric agent
* DG03199  Antiepileptic agent

Members
* D00058  gamma-Aminobutyric acid (JAN)  <JP>
* D00535  Vigabatrin (JAN/USP/INN)  <JP/US>
* D05621  Progabide (USAN/INN)
* Tiagabine
* D08588  Tiagabine (INN)
* D02097  Tiagabine hydrochloride (USP)  <US>
* Gabapentin
* D00332  Gabapentin (JAN/USP/INN)  <JP/US>
* D09539  Gabapentin enacarbil (JAN/USAN/INN)  <JP/US>
* D02716  Pregabalin (JAN/USAN/INN)  <JP/US>
* D09569  Ezogabine (USAN); Retigabine (INN)
* D06181  Tolgabide (USAN/INN)
